MNXR153856: 2-dehydro-3-deoxy-D-arabinonate Aldolase

Reaction: 2-dehydro-3-deoxy-D-arabinonate = pyruvate + glycolaldehyde
Not balanced or not checked.
Compounds:
- 2-dehydro-3-deoxy-D-arabinonate (MNXM1091694; biggM:2ddara)
- pyruvate (MNXM23; chebi:15361), C3H3O3, charge -1, SMILES CC(=O)C(=O)[O-]
- glycolaldehyde (MNXM734590; chebi:17071), C2H4O2, charge 0, SMILES O=CCO

The same reaction in each source database:
- BiGG 2DDARAA (2-dehydro-3-deoxy-D-arabinonate Aldolase): Glycolaldehyde + Pyruvate = 2-dehydro-3-deoxy-D-arabinonate
